Pathway figure: Proposed model for the effects of GSK3B inhibitors on HCV virion particles’ assembly/release
Paper: Glycogen synthase kinase 3β inhibitors prevent hepatitis C virus release/assembly through perturbation of lipid metabolism. Mohammed A. Sarhan, et al. Sci Rep. 2017;7:2495. PMC5451429, Figure 8
Text mining of the figure suggests these Homo sapiens genes: GSK3B, APOB, APOE

Caption: Proposed model for the effects of GSK3β inhibitors on HCV virion particles’ assembly/release. GSK3β is an important kinase that is capable of phosphorylating a few hundreds of proteins, including SREBP-1 and acyl-CoA synthetase 3 (ACSL3) which are involved in lipid metabolic pathways, . The phosphorylated (inactive) form is downstream the canonical Wnt pathway, which is stimulated by various signals/stimuli, as well as the p38 protein and AKT. The adherence of HCV virion assembly to the host cell’s lipid metabolism and secretory pathways renders it sensitive to lipid perturbations. The effect of GSK3β enzymes and transcription factors involved in lipid metabolism hinders the assembly/release of HCV LVPs (potential mechanism 1). GSK3b is also a member of the cyclin-dependent kinase CMGC family. Members of this family were shown to be involved in the phosphorylation of HCV non-structural protein 5A (NS5A), which is an integral part of the HCV replication complex. Similarly, GSK3β inhibitors may interfere with this process, representing another potential mechanism for inhibition of HCV (potential mechanism 2). *The diagram is a schematic drawing and is not proportionate to the real dimensions.
